ZSCAN2 (Homo sapiens): relations recorded in Comparative Toxicogenomics Database
Gene-to-gene relations here were derived automatically, often by joining two papers through a shared chemical. They need not mean that one gene acts on the other.

ZSCAN2 has its state changed by ABCC1 [PMID 12018890, 23052202, 26598702]; AQP9 [PMID 15336539, 16968895, 19100828, 23563754, 25953102, 26598702]; CSF3 [PMID 22940758, 26598702]; SLC2A1 [PMID 17064664, 26598702].
ZSCAN2 is affected by 4,4'-sulfonyldiphenol [PMID 31601247]; 5-aza-2'-deoxycytidine [PMID 23300844]; Arsenic Trioxide [PMID 26598702]; aflatoxin B1 [PMID 27153756]; all-trans-retinoic acid [PMID 33167477]; benzo[a]pyrene [PMID 27901495, 30157460]; benzo[e]pyrene [PMID 30157460]; cisplatin [PMID 23300844, 27392435]; copper(II) oxide [PMID 22077320]; copper(II) sulfate [PMID 19549813]; doxorubicin [PMID 29803840]; ethyl methanesulfonate [PMID 23649840]; formaldehyde [PMID 23649840]; hydrogen peroxide [PMID 20044591]; methapyrilene [PMID 30157460]; methyl methanesulfonate [PMID 23649840]; nickel atom [PMID 25583101]; sodium arsenite [PMID 34032870]; valproic acid [PMID 25979313].